mt-Tf (MGI:MGI:102487)
Organism: Mus musculus
Type: Gene Ontology causal activity model

Annotated activities:
- mt-Tf acts causally upstream of or within translational elongation [PMID 7332926]
- mt-Tf has triplet codon-amino acid adaptor activity [PMID 7332926]
Other statements:
- mt-Tf (located in mitochondrion) [PMID 7332926]